A PtdIns(3)P-mediated signaling pathway that drives the degradation of apoptotic cells
Three sorting nexins drive the degradation of apoptotic cells in response to PtdIns(3)P signaling. Nan Lu, et al. Mol Biol Cell. 2011 Feb 1;22(3):354-374. PMC3031466, FIGURE 10:

A PtdIns(3)P-mediated signaling pathway that drives the degradation of apoptotic cells. (A) Diagram of the pathway. The phagocytic receptor CED-1 and its adaptor CED-6 recruit the large GTPase DYN-1 to phagosomal surfaces, an event resulting in the robust production of phagosomal PtdIns(3)P, which in turn recruits LST-4, SNX-1, and SNX-6 from cytosol to phagosomal surfaces. These PtdIns(3)P effectors act in two parallel and partially redundant pathways to induce the extension of membrane tubules from phagosomes. In addition, LST-4 interacts with DYN-1 (Dynamin) and stabilizes its association with phagosome, which recruits and stabilizes the association of RAB-7 with phagosomes. Both RAB-7 and phagosome tubules facilitate efficient endosomes/phagosome and lysosomes/phagosome fusions and ultimately result in the degradation of apoptotic cells. (B) A model indicating the two distinct PtdIns(3)P effector complexes on phagosomal surfaces. One complex include SNX-1 and SNX-6 (may also contain VPS-29), in which SNX-1 interacts with PtdIns(3)P and brings SNX-6 onto phagosomes. In the second complex, LST-4, perhaps as homodimers, interacts with both PtdIns(3)P and DYN-1, which are enriched on phagosomes, and stabilize the association of the whole complex with phagosomes. (C) Model proposing that the PtdIns(3)P effectors use their BAR domains to induce and/or stabilize the formation of phagosomal tubules, which facilitates the recruitment and fusion of intracellular organelles to phagosomes.

Text mining of the figure suggests these Homo sapiens genes: SNX6, SNX1, VPS29
